Aminoglutethimide
Cavia porcellus, Comparative Toxicogenomics Database, MeSH D000616

Aminoglutethimide results in decreased activity of protein:
- CYP19A1 (PMID 1659868)
